Left side:
- 4beta-methylzymosterol-4alpha-carbaldehyde [4β-methylzymosterol-4-carbaldehyde]: CHEBI:87287; formula C29H46O2, charge 0; SMILES CC(C)=CCC[C@@H](C)[C@H]1CC[C@H]2C3=C(CC[C@]12C)[C@@]1(C)CC[C@H](O)[C@@](C)(C=O)[C@@H]1CC3
- O2 [dioxygen]: CHEBI:15379; formula O2, charge 0; SMILES O=O
- H(+) [hydron]: CHEBI:15378; formula H, charge 1; SMILES [H+]
- 2 x Fe(II)-[cytochrome b5]: GENERIC:10438; reactive part Fe(2+) (CHEBI:29033)
Right side:
- 4beta-methylzymosterol-4alpha-carboxylate [4β-methylzymosterol-4α-carboxylate]: CHEBI:64925; formula C29H45O3, charge -1; SMILES CC(C)=CCC[C@@H](C)[C@H]1CC[C@H]2C3=C(CC[C@]12C)[C@@]1(C)CC[C@H](O)[C@@](C)(C(=O)[O-])[C@@H]1CC3
- H2O [water]: CHEBI:15377; formula H2O, charge 0; SMILES O
- 2 x Fe(III)-[cytochrome b5]: GENERIC:10439; reactive part Fe(3+) (CHEBI:29034)
Reaction SMILES (left to right): [H]C(=O)[C@]1(C)[C@@H](O)CC[C@]2(C)C3=C(CC[C@]21[H])[C@]1([H])CC[C@]([H])([C@H](C)CCC=C(C)C)[C@@]1(C)CC3.[Fe+2].[Fe+2].O=O.[H+]>>[H][C@@]12CCC3=C(CC[C@@]4(C)[C@@]3([H])CC[C@]4([H])[C@H](C)CCC=C(C)C)[C@@]1(C)CC[C@H](O)[C@@]2(C)C(=O)[O-].[Fe+3].[Fe+3].[H]O[H]
Status: approved, chemically balanced.

Literature: PMID:23583456, PMID:21285510

These participants make up RHEA:47068: 4beta-methylzymosterol-4alpha-carbaldehyde + 2 Fe(II)-[cytochrome b5] + O2 + H(+) = 4beta-methylzymosterol-4alpha-carboxylate + 2 Fe(III)-[cytochrome b5] + H2O
